Ligand: Ccl25
Organism: Mus musculus
Protein name: C-C motif chemokine 25

Receptors in cell-cell communication lists:
1. Ackr4 (Atypical chemokine receptor 4): listed by Baccin 2020, Cain 2020, CellChatDB v2, CellTalkDB, LIANA mouse consensus, NicheNet v1, OmniPath ligrecextra, Skelly 2018, Yuzwa 2016; CCL signalling; secreted signaling; KEGG: mmu04060; stimulation; Chemokine; secreted ligand; curators' verdict: incorrect; PMID 25521433, 29760193, 19383822, 10706668, 23341447, 22633458
2. Ackr2 (Atypical chemokine receptor 2): listed by Baccin 2020, Cain 2020, CellTalkDB, LIANA mouse consensus, NicheNet v1, OmniPath ligrecextra, Skelly 2018, Yuzwa 2016; predicted; stimulation; Chemokine; secreted ligand; curators' verdict: incorrect; PMID 23152546, 10706668
3. Ccr9 (C-C chemokine receptor type 9): listed by Baccin 2020, CellChatDB v2, CellTalkDB, ConnectomeDB2025, LIANA mouse consensus, NicheNet v1, OmniPath ligrecextra, Skelly 2018; CCL signalling; secreted signaling; KEGG: mmu04060; inferred from the human pair; stimulation; Chemokine; secreted ligand; curators' verdict: correct; PMID 10229797, 10699158, 10498628, 11159507, 22633458
4. Ccr10 (C-C chemokine receptor type 10): listed by Baccin 2020, LIANA mouse consensus, NicheNet v1, OmniPath ligrecextra, Skelly 2018; predicted; stimulation; Chemokine; secreted ligand; curators' verdict: not expressed; PMID 10706668
5. Adra2a (Alpha-2A adrenergic receptor): listed by LIANA mouse consensus, NicheNet v1, OmniPath ligrecextra; predicted; PMID 32196115
6. Mtnr1a (Melatonin receptor type 1A): listed by LIANA mouse consensus, NicheNet v1, OmniPath ligrecextra; predicted; PMID 32196115
7. Grm7 (Metabotropic glutamate receptor 7): listed by LIANA mouse consensus, NicheNet v1; predicted
8. Ackr3 (Atypical chemokine receptor 3): listed by NicheNet v1; predicted
9. Adora1 (Adenosine receptor A1): listed by NicheNet v1; predicted
10. Adora3 (Adenosine receptor A3): listed by NicheNet v1; predicted
11. Adra2b (Alpha-2B adrenergic receptor): listed by NicheNet v1; predicted
12. Adra2c (Alpha-2C adrenergic receptor): listed by NicheNet v1; predicted
13. Agtr2 (Type-2 angiotensin II receptor): listed by NicheNet v1; predicted
14. Aplnr (Apelin receptor): listed by NicheNet v1; predicted
15. Bdkrb1 (B1 bradykinin receptor): listed by NicheNet v1; predicted
16. Bdkrb2 (B2 bradykinin receptor): listed by NicheNet v1; predicted
17. C3ar1 (C3a anaphylatoxin chemotactic receptor): listed by NicheNet v1; predicted
18. C5ar1 (C5a anaphylatoxin chemotactic receptor 1): listed by NicheNet v1; predicted
19. Casr (Extracellular calcium-sensing receptor): listed by NicheNet v1; predicted
20. Ccr1 (C-C chemokine receptor type 1): listed by NicheNet v1; predicted
21. Ccr2 (C-C chemokine receptor type 2): listed by NicheNet v1; predicted
22. Ccr3 (Probable C-C chemokine receptor type 3): listed by NicheNet v1; predicted
23. Ccr4 (C-C chemokine receptor type 4): listed by NicheNet v1; predicted
24. Ccr5 (C-C chemokine receptor type 5): listed by NicheNet v1; predicted
25. Ccr6 (C-C chemokine receptor type 6): listed by NicheNet v1; predicted
26. Ccr7 (C-C chemokine receptor type 7): listed by NicheNet v1; predicted
27. Ccr8 (C-C chemokine receptor type 8): listed by NicheNet v1; predicted
28. Chrm2 (Muscarinic acetylcholine receptor M2): listed by NicheNet v1; predicted
29. Chrm4 (Muscarinic acetylcholine receptor M4): listed by NicheNet v1; predicted
30. Cnr1 (Cannabinoid receptor 1): listed by NicheNet v1; predicted
31. Cnr2 (Cannabinoid receptor 2): listed by NicheNet v1; predicted
32. Cxcr1 (C-X-C chemokine receptor type 1): listed by NicheNet v1; predicted
33. Cxcr2 (C-X-C chemokine receptor type 2): listed by NicheNet v1; predicted
34. Cxcr3 (C-X-C chemokine receptor type 3): listed by NicheNet v1; predicted
35. Cxcr4 (C-X-C chemokine receptor type 4): listed by NicheNet v1; predicted
36. Cxcr5 (C-X-C chemokine receptor type 5): listed by NicheNet v1; predicted
37. Cxcr6 (C-X-C chemokine receptor type 6): listed by NicheNet v1; predicted
38. Drd2 (Dopamine receptor D2): listed by NicheNet v1; predicted
39. Drd3 (Dopamine receptor D3): listed by NicheNet v1; predicted
40. Drd4 (Dopamine receptor D4): listed by NicheNet v1; predicted
41. Fpr1 (N-formyl peptide receptor 1): listed by NicheNet v1; predicted
42. Fpr2 (Formyl peptide receptor 2): listed by NicheNet v1; predicted
43. G5E8D5: listed by OmniPath ligrecextra; PMID 32196115
44. Gabbr1 (Gamma-aminobutyric acid type B receptor subunit 1): listed by NicheNet v1; predicted
45. Gabbr2 (Gamma-aminobutyric acid type B receptor subunit 2): listed by NicheNet v1; predicted
46. Galr1 (Galanin receptor type 1): listed by NicheNet v1; predicted
47. Galr2 (Galanin receptor type 2): listed by NicheNet v1; predicted
48. Galr3 (Galanin receptor type 3): listed by NicheNet v1; predicted
49. Gper1 (G protein-coupled estrogen receptor 1): listed by NicheNet v1; predicted
50. Gpr17 (Uracil nucleotide/cysteinyl leukotriene receptor): listed by NicheNet v1; predicted
51. Gpr18 (N-arachidonyl glycine receptor): listed by NicheNet v1; predicted
52. Gpr55 (G protein-coupled receptor 55): listed by NicheNet v1; predicted
53. Grm2 (Metabotropic glutamate receptor 2): listed by NicheNet v1; predicted
54. Grm3 (Metabotropic glutamate receptor 3): listed by NicheNet v1; predicted
55. Grm4 (Metabotropic glutamate receptor 4): listed by NicheNet v1; predicted
56. Grm6 (Metabotropic glutamate receptor 6): listed by NicheNet v1; predicted
57. Grm8 (Metabotropic glutamate receptor 8): listed by NicheNet v1; predicted
58. Hcar1 (Hydroxycarboxylic acid receptor 1): listed by NicheNet v1; predicted
59. Hcar2 (Hydroxycarboxylic acid receptor 2): listed by NicheNet v1; predicted
60. Hrh3 (Histamine H3 receptor): listed by NicheNet v1; predicted
61. Hrh4 (Histamine H4 receptor): listed by NicheNet v1; predicted
62. Htr1a (5-hydroxytryptamine receptor 1A): listed by NicheNet v1; predicted
63. Htr1b (5-hydroxytryptamine receptor 1B): listed by NicheNet v1; predicted
64. Htr1d (5-hydroxytryptamine receptor 1D): listed by NicheNet v1; predicted
65. Htr1f (5-hydroxytryptamine receptor 1F): listed by NicheNet v1; predicted
66. Htr5a (5-hydroxytryptamine receptor 5A): listed by NicheNet v1; predicted
67. Lpar1 (Lysophosphatidic acid receptor 1): listed by NicheNet v1; predicted
68. Lpar2 (Lysophosphatidic acid receptor 2): listed by NicheNet v1; predicted
69. Lpar3 (Lysophosphatidic acid receptor 3): listed by NicheNet v1; predicted
70. Lpar5 (Lysophosphatidic acid receptor 5): listed by NicheNet v1; predicted
71. Mchr1 (Melanin-concentrating hormone receptor 1): listed by NicheNet v1; predicted
72. Mtnr1b (Melatonin receptor type 1B): listed by NicheNet v1; predicted
73. Nmur1 (Neuromedin-U receptor 1): listed by NicheNet v1; predicted
74. Nmur2 (Neuromedin-U receptor 2): listed by NicheNet v1; predicted
75. Npbwr1 (Neuropeptides B/W receptor type 1): listed by NicheNet v1; predicted
76. Npy1r (Neuropeptide Y receptor type 1): listed by NicheNet v1; predicted
77. Npy2r (Neuropeptide Y receptor type 2): listed by NicheNet v1; predicted
78. Npy4r (Neuropeptide Y receptor type 4): listed by NicheNet v1; predicted
79. Npy5r (Neuropeptide Y receptor type 5): listed by NicheNet v1; predicted
80. Oprd1 (Delta-type opioid receptor): listed by NicheNet v1; predicted
81. Oprk1 (Kappa-type opioid receptor): listed by NicheNet v1; predicted
82. Oprl1 (Nociceptin receptor): listed by NicheNet v1; predicted
83. Oprm1 (Mu-type opioid receptor): listed by NicheNet v1; predicted
84. Oxgr1 (2-oxoglutarate receptor 1): listed by NicheNet v1; predicted
85. P2ry12 (P2Y purinoceptor 12): listed by NicheNet v1; predicted
86. P2ry13 (P2Y purinoceptor 13): listed by NicheNet v1; predicted
87. P2ry14 (P2Y purinoceptor 14): listed by NicheNet v1; predicted
88. P2ry4 (P2Y purinoceptor 4): listed by NicheNet v1; predicted
89. Ptgdr2 (Prostaglandin D2 receptor 2): listed by NicheNet v1; predicted
90. Ptger3 (Prostaglandin E2 receptor EP3 subtype): listed by NicheNet v1; predicted
91. Rxfp3 (Relaxin-3 receptor 1): listed by NicheNet v1; predicted
92. Rxfp4 (Relaxin-3 receptor 2): listed by NicheNet v1; predicted
93. S1pr1 (Sphingosine 1-phosphate receptor 1): listed by NicheNet v1; predicted
94. S1pr2 (Sphingosine 1-phosphate receptor 2): listed by NicheNet v1; predicted
95. S1pr3 (Sphingosine 1-phosphate receptor 3): listed by NicheNet v1; predicted
96. S1pr4 (Sphingosine 1-phosphate receptor 4): listed by NicheNet v1; predicted
97. S1pr5 (Sphingosine 1-phosphate receptor 5): listed by NicheNet v1; predicted
98. Sstr1 (Somatostatin receptor type 1): listed by NicheNet v1; predicted
99. Sstr2 (Somatostatin receptor type 2): listed by NicheNet v1; predicted
100. Sstr3 (Somatostatin receptor type 3): listed by NicheNet v1; predicted
101. Sstr4 (Somatostatin receptor type 4): listed by NicheNet v1; predicted
102. Sstr5 (Somatostatin receptor type 5): listed by NicheNet v1; predicted
103. Sucnr1 (Succinate receptor 1): listed by NicheNet v1; predicted
104. Tas2r108: listed by NicheNet v1; predicted
105. Tas2r114 (Taste receptor type 2 member 114): listed by NicheNet v1; predicted
106. Tas2r118: listed by NicheNet v1; predicted
107. Tas2r119 (Taste receptor type 2 member 119): listed by NicheNet v1; predicted
108. Tas2r120 (Taste receptor type 2 member 120): listed by NicheNet v1; predicted
109. Tas2r121: listed by NicheNet v1; predicted
110. Tas2r126: listed by NicheNet v1; predicted
111. Tas2r130: listed by NicheNet v1; predicted
112. Tas2r135 (Taste receptor type 2 member 135): listed by NicheNet v1; predicted
113. Tas2r136 (Taste receptor type 2 member 136): listed by NicheNet v1; predicted
114. Tas2r137: listed by NicheNet v1; predicted
115. Tas2r138: listed by NicheNet v1; predicted
116. Tas2r139: listed by NicheNet v1; predicted
117. Tas2r140 (Taste receptor type 2 member 140): listed by NicheNet v1; predicted
118. Tas2r144: listed by NicheNet v1; predicted